Compound: Maculine
KEGG compound C10714
Also called: 1,3-Dioxolo(4,5-g)furo(2,3-b)quinoline, 9-methoxy-

Properties:
  Formula: C13H9NO4
  Exact mass: 243.0532
  Mol weight: 243.21

Classification:
  Phytochemical compounds > Alkaloids > Alkaloids derived from tryptophan and anthranilic acid > Quinoline alkaloids

Cross-references:
  CAS: 524-89-0
  PubChem: 12897
  ChEBI: 6629
  KNApSAcK: C00002183
  NIKKAJI: J11.719F
